Candidate Homo sapiens genes, from OCR of the figure and alias matching: SHH, L1CAM, EGFR, ADAM10, SMO, GLI1, CTNNB1, RAD17, ATM, ABCG2

Caption: Targeting GBM CSC-mediated chemo/radio resistance by small molecule inhibitors. GBM CSCs express higher amount of MGMT, which repairs the DNA damage caused by temozolomide. Increased expression of ABC transporters facilitates drug efflux to confer chemoresistance. Radiation kills the cells largely by DNA damage. GBM CSCs overexpress DNA damage repair proteins Rad17, CHK1 and CHK2 to facilitate the repair of radiation-induced DNA damage and imparts RR. In addition, cell surface adhesion molecule L1CAM activates early DDR and confers RR in GBM CSCs by nuclear translocation of intracellular domain of L1CAM (L1-ICD) followed by c-Myc upregulation and increased expression of NBS1, which is one of the core protein in the MRN (MRE11, RAD50 and NBS1) complex. MRN complex is known to activate early DNA damage checkpoint response through activation of ATM kinase. Small molecule inhibitors such as GO eradicate GBM CSCs by selectively targeting CSCs signaling pathways such as Wnt, Notch and Stat3. Cyclopamine, celecoxib and gamma secretase inhibitor RO4929097 target CSCs by affecting SHH, Wnt and Notch pathway, respectively. DSF eliminates CSCs by inhibiting ALDH activity and the NF-κB pathway. Likewise, metformin and sorafenib eradicates GBM CSCs by inhibiting Akt signaling pathways. IR, ionizing radiation; RR, radioresistance; GSI, γ secretase inhibitors; NBS1, Nijmegen breakage syndrome 1; ATM, ataxia telangiectasia mutated; ***small molecule inhibitors; ALDH, aldehyde dehydrogenase; dotted arrow indicates possible effects.
Paper: Novel therapies hijack the blood–brain barrier to eradicate glioblastoma cancer stem cells. Raghupathy Vengoji, et al. Carcinogenesis. 2019 Mar;40(1):2-14. PMC6412134, F1
Pathway figure: Targeting GBM CSC-mediated chemo/radio resistance by small molecule inhibitors
